Organism: Homo sapiens

Regulation collected from pathway and interaction resources:
1. AR (Androgen receptor) regulates transcription of [this gene product] [HTRIdb; PMID 20610535]
2. FOXP3 (Forkhead box protein P3) regulates transcription of [this gene product] [HTRIdb; PMID 20554955]
3. Binding partners, no direction known: CFAP206 [HPRD, IntAct; PMID 16189514, 25416956]; RND1 [HPRD, Lit-BM-17; PMID 11940653]; RND2 [HPRD, Lit-BM-17; PMID 11940653]; RND3 [HPRD, Lit-BM-17; PMID 11940653]; TRAF2 [HPRD, IntAct, SPIKE; PMID 16189514, 21516116, 25416956, 17145710]; ZFYVE9 [HPRD, SPIKE; PMID 15231748]

Intercellular roles and location: intracellular

Target: UBXN11
Identifier: Q5T124
Protein name: UBX domain-containing protein 11